Malonyl-CoA biosynthesis in Acinetobacter baumannii (strain AB307-0294)

Class: Lipid metabolism

Sub-pathway: malonyl-CoA from acetyl-CoA
Step 1 of 1: Acetyl-coenzyme A carboxylase carboxyl transferase subunit alpha, gene accA (ABBFA_002953), UniProt B7GZY9, EC 2.1.3.15
  N(6)-carboxybiotinyl-L-lysyl-[protein] + acetyl-CoA = N(6)-biotinyl-L-lysyl-[protein] + malonyl-CoA [RHEA:54728]
  Location: Cytoplasm
  Evidence for the pathway: by sequence model
Step 1 of 1: Acetyl-coenzyme A carboxylase carboxyl transferase subunit beta, gene accD (ABBFA_000593), UniProt B7GWQ6, EC 2.1.3.15
  N(6)-carboxybiotinyl-L-lysyl-[protein] + acetyl-CoA = N(6)-biotinyl-L-lysyl-[protein] + malonyl-CoA [RHEA:54728]
  Cofactors: Zn(2+)
  Location: Cytoplasm
  Function: Component of the acetyl coenzyme A carboxylase (ACC) complex. Biotin carboxylase (BC) catalyzes the carboxylation of biotin on its carrier protein (BCCP) and then the CO(2) group is transferred by the transcarboxylase to acetyl-CoA to form malonyl-CoA.
  Evidence for the pathway: by sequence model
